MNXR193738: reaction in the MetaNetX namespace

Reaction: 4,6-pyr-alpha-D-Gal-(1->4)-beta-D-GlcA-(1->3)-2-O-Ac-alpha-D-Gal-(1->3)-alpha-L-Fuc-(1->4)-3-O-Ac-alpha-L-Fuc-(1->3)-alpha-D-Glc-PP-Und + phosphate = alpha-D-Gal-(1->4)-beta-D-GlcA-(1->3)-2-O-Ac-alpha-D-Gal-(1->3)-alpha-L-Fuc-(1->4)-3-O-Ac-alpha-L-Fuc-(1->3)-alpha-D-Glc-PP-Und + phosphoenolpyruvate
Mass and charge balanced.
Compounds:
- 4,6-pyr-alpha-D-Gal-(1->4)-beta-D-GlcA-(1->3)-2-O-Ac-alpha-D-Gal-(1->3)-alpha-L-Fuc-(1->4)-3-O-Ac-alpha-L-Fuc-(1->3)-alpha-D-Glc-PP-Und (MNXM1132786; metacycM:CPD-24196), C98H152O40P2, charge -4, SMILES CC(=O)O[C@H]1[C@@H](O[C@H]2[C@H](O)[C@H](O[C@H]3[C@@H](OC(C)=O)[C@H](O)[C@H](O[C@@H]4[C@@H](O)[C@@H](OP(=O)([O-])OP(=O)([O-])OC/C=C(/C)CC/C=C(/C)CC/C=C(/C)CC/C=C(/C)CC/C=C(/C)CC/C=C(/C)CC/C=C(/C)CC/C=C(/C)CC/C=C(\C)CC/C=C(\C)CCC=C(C)C)O[C@H](CO)[C@H]4O)O[C@H]3C)O[C@@H](C)[C@H]2O)O[C@H](CO)[C@H](O)[C@@H]1O[C@@H]1O[C@H](C(=O)[O-])[C@@H](O[C@H]2O[C@@H]3CO[C@@](C)(C(=O)[O-])O[C@@H]3[C@H](O)[C@H]2O)[C@H](O)[C@H]1O
- phosphate (MNXM9; chebi:43474), HO4P, charge -2, SMILES [H]OP(=O)([O-])[O-]
- alpha-D-Gal-(1->4)-beta-D-GlcA-(1->3)-2-O-Ac-alpha-D-Gal-(1->3)-alpha-L-Fuc-(1->4)-3-O-Ac-alpha-L-Fuc-(1->3)-alpha-D-Glc-PP-Und (MNXM1132787; metacycM:CPD-24197), C95H151O38P2, charge -3, SMILES CC(=O)O[C@H]1[C@@H](O[C@H]2[C@H](O)[C@H](O[C@H]3[C@@H](OC(C)=O)[C@H](O)[C@H](O[C@@H]4[C@@H](O)[C@@H](OP(=O)([O-])OP(=O)([O-])OC/C=C(/C)CC/C=C(/C)CC/C=C(/C)CC/C=C(/C)CC/C=C(/C)CC/C=C(/C)CC/C=C(/C)CC/C=C(/C)CC/C=C(\C)CC/C=C(\C)CCC=C(C)C)O[C@H](CO)[C@H]4O)O[C@H]3C)O[C@@H](C)[C@H]2O)O[C@H](CO)[C@H](O)[C@@H]1O[C@@H]1O[C@H](C(=O)[O-])[C@@H](O[C@H]2O[C@H](CO)[C@H](O)[C@H](O)[C@H]2O)[C@H](O)[C@H]1O
- phosphoenolpyruvate (MNXM73; chebi:58702), C3H2O6P, charge -3, SMILES C=C(OP(=O)([O-])[O-])C(=O)[O-]
EC numbers: 2.5.1

The same reaction in each source database:
- MetaCyc RXN-22214: phosphoenolpyruvate + alpha-D-Gal-(1->4)-beta-D-GlcA-(1->3)-2-O-Ac-alpha-D-Gal-(1->3)-alpha-L-Fuc-(1->4)-3-O-Ac-alpha-L-Fuc-(1->3)-alpha-D-Glc-PP-Und => 4,6-pyr-alpha-D-Gal-(1->4)-beta-D-GlcA-(1->3)-2-O-Ac-alpha-D-Gal-(1->3)-alpha-L-Fuc-(1->4)-3-O-Ac-alpha-L-Fuc-(1->3)-alpha-D-Glc-PP-Und + phosphate
